MNXR106299: Resistance-Nodulation-Cell Division (RND)

Reaction: hydrogencarbonate (MNXM1094693) [side 1] + S-glutathionyl-ethacrynic-acid (MNXM162248) [side 1] + histamine (MNXM635) [side 2] = hydrogencarbonate (MNXM1094693) [side 2] + S-glutathionyl-ethacrynic-acid (MNXM162248) [side 2] + histamine (MNXM635) [side 1]
Mass and charge balanced. Transport between compartments.
EC numbers: 2.A.60.1.14

The same reaction in each source database:
- BiGG r2484 (Resistance-Nodulation-Cell Division (RND)): Bicarbonate [cytosol] + Histamine extracellular [extracellular] + S-glutathionyl-ethacrynic-acid [cytosol] = Bicarbonate [extracellular] + Histamine extracellular [cytosol] + S-glutathionyl-ethacrynic-acid [extracellular]
